BCHE (Homo sapiens): relations recorded in KEGG
The pairs below are inferred automatically from reactions and complexes. Any citations are for those, not for the pair itself.

BCHE catalyses a step that precedes the step catalysed by ACSM5; ACSS2 [PMID 10843999]; ACY1; ALDH3A1; ALDH3A2; CHDH [PMID 23906661]; PAFAH2; PIGL; PON1; SAT2.